Pathway figure: Cytochrome c and mitochondrial dysfunction in AA-PCD pathways
Paper: The role of mitochondria in yeast programmed cell death. Nicoletta Guaragnella, et al. Front Oncol. 2012;2:70. PMC3388595, F1

Caption: Cytochrome c and mitochondrial dysfunction in AA-PCD pathways. At extracellular acidic pH values acetic acid enters yeast cells and dissociates into acetate and protons causing intracellular acidification. In NAC-sensitive AA-PCD (red dashed arrows) hydrogen peroxide (H2O2) accumulates early, superoxide dismutase (SOD) activity increases, while catalase activity is undetectable; cyt c is released to the cytosol in a YCA1-dependent manner as a functional protein, acting as an electron donor (cred) to the electron transport chain and as a superoxide anion (O2-.) scavenger; in a late phase, mitochondrial functions progressively decline, as revealed by a decrease in mitochondrial membrane potential (ΔΨ), respiratory control index (RCI), and cyt c oxidase (COX) activity. Caspase-like activity increases and DNA fragmentation occurs. The NAC-insensitive (blue dashed arrows) AA-PCD takes place in a YCA1-independent manner without cyt c release, yet caspase-like activation and DNA fragmentation occur in a late phase. In cells expressing a catalytically inactive form of iso-1-cyt c (CW65S; green dashed arrows), no release of mutant cyt c occurs with inhibition of AA-PCD, and there is a decrease in H2O2 production. Possible involvement of certain signaling pathways in the interplay between PCD and cell adaptation is also shown: intracellular acidification caused by AA-PCD induction may stimulate RAS–cAMP–PKA signaling pathway, causing mitochondrial dysfunction, which can activate retrograde (RTG) pathway. The RTG pathway is positively and negatively regulated by Ras and TOR pathways, respectively. The TOR pathway is found at the crossroad of AA-PCD and RTG signaling, which may play a role in AA-PCD resistance.
